MNXR172370: endoglycosylceramidase

Reaction: D-Galactosyl-N-acetyl-D-galactosaminyl-(N-acetylneuraminyl)-D- galactosyl-D-glucose + N-Acylsphingosine = D-Galactosyl-N-acetyl-D-galactosaminyl-(N-acetylneuraminyl)-D- galactosyl-D-glucosylceramide + H2O
Not balanced or not checked.
Compounds:
- D-Galactosyl-N-acetyl-D-galactosaminyl-(N-acetylneuraminyl)-D- galactosyl-D-glucose (MNXM1099852; sabiorkM:30379)
- N-Acylsphingosine (MNXM1105910; sabiorkM:5018), C19H36NO3*, charge 0, SMILES [*]C(=O)N[C@@H](CO)[C@H](O)/C=C/CCCCCCCCCCCCC
- D-Galactosyl-N-acetyl-D-galactosaminyl-(N-acetylneuraminyl)-D- galactosyl-D-glucosylceramide (MNXM727101; sabiorkM:7672), C56H96N3O31*, charge 0, SMILES [*]C(=O)NC(COC1OC(CO)C(OC2OC(CO)C(OC3OC(CO)C(O)C(OC4OC(CO)C(O)C(O)C4O)C3NC(C)=O)C(OC3(C(=O)O)CC(O)C(NC(C)=O)C(C(O)C(O)CO)O3)C2O)C(O)C1O)C(O)C=CCCCCCCCCCCCCC
- H2O (WATER; mnx:WATER), H2O, charge 0, SMILES [H]O[H]
EC numbers: 3.2.1.123 (endoglycosylceramidase)

The same reaction in each source database:
- SABIO-RK 14512: H2O + D-Galactosyl-N-acetyl-D-galactosaminyl-(N-acetylneuraminyl)-D- galactosyl-D-glucosylceramide = N-Acylsphingosine + D-Galactosyl-N-acetyl-D-galactosaminyl-(N-acetylneuraminyl)-D- galactosyl-D-glucose
